Reaction: 9,14-Decaketide intermediate 1 <=> Tetracenomycin F2 + Acyl-carrier protein
KEGG reaction R09355

## Equation
9,14-Decaketide intermediate 1 <=> Tetracenomycin F2 + Acyl-carrier protein

## Compounds
* Acyl-carrier protein (C00229, HSR)
* Tetracenomycin F2 (C12366, C20H16O8)
* 9,14-Decaketide intermediate 1 (C18337, C20H17O8SR)

## Substrate-product pairs
* Acyl-carrier protein / 9,14-Decaketide intermediate 1 (RC00039)
* Tetracenomycin F2 / 9,14-Decaketide intermediate 1 (RC02497)

## Pathways
* Biosynthesis of type II polyketide products (map01057)
* Metabolic pathways (map01100)
* Biosynthesis of secondary metabolites (map01110)
